# (Gal)3 (GlcNAc)5 (LFuc)1 (Man)3 (Neu5Ac)3
KEGG glycan G04433

Properties
* Mass: 3026.8
* Composition: (Gal)3 (GlcNAc)5 (LFuc)1 (Man)3 (Neu5Ac)3

Cross-references
* CCSD
* GlyTouCan: G17348SA
* JCGGDB: JCGG-STR010946
